Curated chemical-gene interactions, Comparative Toxicogenomics Database
Organism: Mus musculus

The compound results in increased expression of protein:
- Abcd3, Acox1 (PMID 22057157)
- Ucp3 (PMID 16306367)

The compound results in decreased activity of protein:
- Cat (PMID 22057157)

The compound results in increased expression of mRNA:
- Plin2 (PMID 16489205)

The compound binds to protein:
- Ppara (PMID 12512040)

The compound results in increased activity of protein:
- Ppara (PMID 12381268)

The compound affects the expression of:
- Ucp3 (PMID 10909982)

Interactions in context:
- [Coconut Oil results in increased abundance of the compound] which results in decreased phosphorylation of ACACA protein (PMID 31672515)
- AICA ribonucleotide inhibits the reaction [AKT1 protein mutant form results in decreased oxidation of the compound] (PMID 15806154)
- AKT1 protein mutant form results in decreased oxidation of the compound (PMID 15806154)
- AKT1 protein mutant form results in increased chemical synthesis of the compound (PMID 15806154)
- [Coconut Oil results in increased abundance of the compound] which results in decreased expression of CCL2 protein (PMID 31672515)
- [Coconut Oil results in increased abundance of the compound] which results in increased expression of CRP protein (PMID 31672515)
- [Acetaminophen results in increased activity of CYP2E1 protein] inhibits the reaction [PPARA protein results in increased oxidation of the compound] (PMID 19256530)
- FGF21 protein affects the reaction [Butyrates results in increased oxidation of the compound] (PMID 22338096)
- [GHRL protein results in increased metabolism of Lipids] which results in increased chemical synthesis of the compound (PMID 32171850)
- HCAR2 protein promotes the reaction [Niacin results in decreased abundance of the compound] (PMID 19141678)
- [Coconut Oil results in increased abundance of the compound] which results in decreased expression of IL10 protein (PMID 31672515)
- [Coconut Oil results in increased abundance of the compound] which results in increased expression of IL6 protein (PMID 31672515)
- [Coconut Oil results in increased abundance of the compound] which results in increased phosphorylation of IRS1 protein (PMID 31672515)
- Glucagon analog inhibits the reaction [LEPR gene mutant form results in decreased oxidation of and results in decreased metabolism of the compound] (PMID 29988851)
- LEPR gene mutant form results in decreased oxidation of and results in decreased metabolism of the compound (PMID 29988851)
- NR5A2 gene mutant form results in decreased oxidation of the compound (PMID 29515023)
- [NR5A2 gene mutant form results in increased susceptibility to Dietary Fats] which results in decreased oxidation of the compound (PMID 29515023)
- ankaflavin affects the reaction [PPARA protein affects the oxidation of the compound] (PMID 24275089)
- [Bezafibrate binds to and results in increased activity of PPARA protein] which results in increased oxidation of the compound (PMID 21640707)
- [Bezafibrate results in increased activity of PPARA protein] which results in increased uptake of and results in increased oxidation of the compound (PMID 19124612)
- [[Bezafibrate results in increased activity of PPARA protein] which results in increased uptake of and results in increased oxidation of the compound] which results in decreased abundance of Triglycerides (PMID 19124612)
- monascin affects the reaction [PPARA protein affects the oxidation of the compound] (PMID 24275089)
- PPARA protein affects the oxidation of the compound (PMID 24275089)
- PPARA protein promotes the reaction [[GW 7647 results in increased oxidation of Palmitic Acid] which results in increased abundance of the compound metabolite] (PMID 21324916)
- PPARA protein results in increased oxidation of the compound (PMID 19256530)
- [PPARA protein results in increased oxidation of the compound] which affects the susceptibility to Acetaminophen (PMID 19256530)
- PPARGC1B protein results in increased uptake of and results in increased oxidation of the compound (PMID 17932310)
- [Tetrachlorodibenzodioxin results in increased expression of SCD1 mRNA] which affects the abundance of the compound (PMID 21890736)
- SCP2 protein affects the abundance of the compound (PMID 10191295)
- Deoxycholic Acid inhibits the reaction [SLC27A5 protein results in increased uptake of the compound] (PMID 22531947)
- SLC27A5 protein results in increased uptake of the compound (PMID 22531947)
- Ursodeoxycholic Acid inhibits the reaction [SLC27A5 protein results in increased uptake of the compound] (PMID 22531947)
- [Coconut Oil results in increased abundance of the compound] which results in increased expression of TLR4 protein (PMID 31672515)
- LY 311727 inhibits the reaction [TNF protein results in increased abundance of the compound] (PMID 10588948)
- methyl arachidonylfluorophosphonate inhibits the reaction [TNF protein results in increased abundance of the compound] (PMID 10588948)
- TNF protein results in increased abundance of the compound (PMID 10588948)
- UCP1 protein results in decreased abundance of the compound (PMID 10973929)

Effects on cell and tissue processes:
- [Coconut Oil results in increased abundance of the compound] which affects fatty acid biosynthetic process, in Plasma (PMID 31672515)
- [[Coconut Oil results in increased abundance of the compound] which affects fatty acid biosynthetic process] which results in increased abundance of the compound, Nonesterified, in Plasma (PMID 31672515)
- [Dietary Fats results in decreased fatty acid homeostasis] which results in increased abundance of the compound, in Serum (PMID 27107694)
- geraniol inhibits the reaction [[Dietary Fats results in decreased fatty acid homeostasis] which results in increased abundance of the compound], in Serum (PMID 27107694)
- [2,3,7,8-tetrachlorodibenzofuran affects fatty acid metabolic process] which results in increased abundance of the compound, in Liver (PMID 39140734)
- [[2-chloro-N-(4-chlorobiphenyl-2-yl)nicotinamide co-treated with Captan co-treated with Chlorpyrifos co-treated with thiacloprid co-treated with Thiophanate co-treated with Ziram] affects fatty acid metabolic process] which affects the abundance of the compound, in Feces (PMID 32745781)
- [7-(4,6-di-tert-butylpyrimidin-2-yl)-3-(4-trifluoromethoxyphenyl)-5,6,7,8-tetrahydro(1,2,4)triazolo(4,3-a)pyrazine affects fatty acid metabolic process] which results in increased abundance of the compound, in Intestine, Small (PMID 25857225)
- AHR protein affects the reaction [[2,3,7,8-tetrachlorodibenzofuran affects fatty acid metabolic process] which results in increased abundance of the compound], in Liver (PMID 39140734)
- Dietary Fats affects the reaction [[endosulfan sulfate affects fatty acid metabolic process] which affects the abundance of the compound], in Liver (PMID 33070067)
- [[Dietary Fats co-treated with bisphenol A] affects fatty acid metabolic process] which affects the abundance of the compound, in Liver (PMID 36632902)
- [[Dietary Fats co-treated with bisphenol F] affects fatty acid metabolic process] which affects the abundance of the compound, in Liver (PMID 36632902)
- [endosulfan sulfate affects fatty acid metabolic process] which affects the abundance of the compound, in Liver (PMID 33070067)
- [Microplastics results in increased fatty acid metabolic process] which results in increased abundance of the compound, in Liver (PMID 36167205)
- [[Rosiglitazone co-treated with Dexamethasone co-treated with 1-Methyl-3-isobutylxanthine co-treated with INS1 protein] affects fatty acid transport] which results in increased import of the compound, in 3T3-L1 Cells (PMID 34323617)
- [[triphenyl phosphate co-treated with Dexamethasone co-treated with 1-Methyl-3-isobutylxanthine co-treated with INS1 protein] affects fatty acid transport] which results in increased import of the compound, in 3T3-L1 Cells (PMID 34323617)
- [Coconut Oil results in increased abundance of the compound] which results in increased lipid catabolic process, in Liver (PMID 31672515)
- [[Coconut Oil results in increased abundance of the compound] which results in increased lipid catabolic process] which results in increased abundance of Thiobarbituric Acid Reactive Substances, in Liver (PMID 31672515)
- [perfluorooctane sulfonic acid results in decreased lipid homeostasis] which results in increased abundance of the compound, in Liver (PMID 31926186)
- [hexabromocyclododecane affects lipid metabolic process] which affects the abundance of the compound, in Liver, Blood (PMID 39037918)
- [[Cadmium Chloride results in increased abundance of Cadmium] which affects mitochondrial membrane] which results in decreased abundance of the compound, in Insulin-Secreting Cells, Cells, Cultured, Mitochondrial Membranes (PMID 33038468)
- [[lead nitrate results in increased abundance of Lead] which affects mitochondrial membrane] which results in decreased abundance of the compound, in Insulin-Secreting Cells, Cells, Cultured, Mitochondrial Membranes (PMID 33038468)
- [sodium arsenite affects regulation of lipid metabolic process] which results in increased abundance of the compound, in Liver (PMID 25367288)
- [Coconut Oil results in increased abundance of the compound] which results in increased triglyceride biosynthetic process, in Plasma (PMID 31672515)
- [[Coconut Oil results in increased abundance of the compound] which results in increased triglyceride biosynthetic process] which results in increased abundance of Triglycerides, in Plasma (PMID 31672515)

Compound: Fatty Acids (MeSH D005227)
